Organism: Rattus norvegicus
Source: PhosphoSitePlus kinase-substrate dataset
Notation: residue and position, then seven residues on each side, with modifiable residues in lower case

Substrates (1):
- Polr2a (RNA polymerase II subunit A): S1616 TPQSPSYsPTsPSYS in RNA_pol_Rpb1_R (in vivo)

Kinase: Cdk9 (cyclin-dependent kinase 9)
